TRNA modification in Cupriavidus taiwanensis (strain DSM 17343 / BCRC 17206 / CCUG 44338 / CIP 107171 / LMG 19424 / R1) (Ralstonia taiwanensis (strain LMG 19424))

Class: tRNA modification

Member: tRNA-cytidine(32) 2-sulfurtransferase, gene ttcA (RALTA_A0202), UniProt B2AGH6, EC 2.8.1.-
  cytidine(32) in tRNA + S-sulfanyl-L-cysteinyl-[cysteine desulfurase] + AH2 + ATP => 2-thiocytidine(32) in tRNA + L-cysteinyl-[cysteine desulfurase] + A + AMP + diphosphate + H(+) [RHEA:57048]
  Cofactors: Mg(2+), [4Fe-4S] cluster
  Location: Cytoplasm
  Evidence for the pathway: by sequence model
